Pathway: LPS lipid A biosynthesis
Organism: Photorhabdus laumondii subsp. laumondii (strain DSM 15139 / CIP 105565 / TT01) (Photorhabdus luminescens subsp. laumondii)

Class: Bacterial outer membrane biogenesis

Member: Bifunctional protein GlmU, gene glmU (plu0038), UniProt Q7NA96, EC 2.7.7.23, 2.3.1.157
  alpha-D-glucosamine 1-phosphate + acetyl-CoA = N-acetyl-alpha-D-glucosamine 1-phosphate + CoA + H(+) [RHEA:13725]
  N-acetyl-alpha-D-glucosamine 1-phosphate + UTP + H(+) = UDP-N-acetyl-alpha-D-glucosamine + diphosphate [RHEA:13509]
  Cofactors: Mg(2+)
  Location: Cytoplasm
  Function: Catalyzes the last two sequential reactions in the de novo biosynthetic pathway for UDP-N-acetylglucosamine (UDP-GlcNAc). The C-terminal domain catalyzes the transfer of acetyl group from acetyl coenzyme A to glucosamine-1-phosphate (GlcN-1-P) to produce N-acetylglucosamine-1-phosphate (GlcNAc-1-P), which is converted into UDP-GlcNAc by the transfer of uridine 5-monophosphate (from uridine 5-triphosphate), a reaction catalyzed by the N-terminal domain.
  Evidence for the pathway: by sequence model
